MNXR203305: reaction in the MetaNetX namespace

Reaction: holo-[ACP] (MNXM1091285) + CO2 (MNXM13) + 3-oxopresphingofungin (MNXM1411853) = (3R)-hydroxyoctadeca-4,10-dienoyl-[ACP] (MNXM1563461) + aminomalonate (MNXM3911)
Not balanced or not checked.

The same reaction in each source database:
- Rhea 81151: aminomalonate + (3R)-hydroxyoctadeca-4,10-dienoyl-[ACP] = 3-oxopresphingofungin + holo-[ACP] + CO2
